EC 3.2.2.5: NAD+ glycohydrolase (BRENDA) (part 2 of 4)
Reaction: NAD+ + H2O = ADP-D-ribose + nicotinamide
Function in Streptococcus pyogenes: physiological function (SPN modifies several streptolysin SLO and NAD+-dependent host cell responses in patterns that correlate with NADase activity. SLO pore formation results in hyperactivation of poly-ADP-ribose polymerase-1 (PARP-1) and production of polymers of poly-ADP-ribose (PAR). SPN NADase activity moderates PARP-1 activation and blocks accumulation of PAR, these processes continued unabated in the presence of NADase-inactive SPN. PAR production is initially independent of NADase activity, but PAR rapidly disappears in the presence of NADase-active SPN, host cell ATP is depleted and the proinflammatory mediator High-Mobility Group Box-1 (HMGB1) protein is released from the nucleus by a PARP-1 dependent mechanism) [Chandrasekaran 2015]; physiological function (a natural NADase variant lacking catalytic activity induces necrosis in HeLa epithelial cells associated with depolarization of mitochondrial membranes, activation of NF-kappaB, and the generation of reactive oxygen species. RNAi silencing of mitogen-activated protein kinase subfamily JNK protects cells from NADase- SPN-mediated necrosis. SPN acts with streptolysin O to elicit necrosis through two different mechanisms depending on its NADase activity, i.e., metabolic (NADasex02) or programmed (NADase-), leading to distinct inflammatory profiles) [Chandrasekaran 2016]
Expression in Streptococcus pyogenes: up-regulated (clindamycin, CLI, induces the expression of Nga, and of the other two major toxins, streptolysin O and streptokinase, in the streptococcal toxic shock syndrome, in CLI-resistant isogenic covS mutant D2TYcovS strain, overview) [Minami 2010]
Localisation in Streptococcus pyogenes: soluble [Price 1989]; extracellular (the enzyme is secreted from the bacterial cell and translocated into the host epithelial cell cytosol by a process termed cytolysin-mediated translocation. Translocation across the host cell membrane requires a second streptococcal protein, the cholesterol-dependent cytolysin streptolysin O. Both active and inactive SPN haplotypes undergo cytolysin-mediated translocation.The enzyme has multiple domains, including an N-terminal domain required for translocation and a C-terminal enzymatic domain) [Chandrasekaran 2013]
Source tissue in Streptococcus pyogenes: streptolysin O (a cholesterol-dependent cytolysin) produced by Streptococcus pyogenes mediates the translocation of Streptococcus pyogenes NAD glycohydrolase into human epithelial cells [Michos 2006]; the Gram-positive pathogen Streptococcus pyogenes injects a beta-NAD+-glycohydrolase into the cytosol of an infected host cell using the cytolysin-mediated translocation pathway [Ghosh 2010]; sterptolysin O-mediated translocation of the enzyme into human host keratinocytes [O'Seaghdha 2013]
Post-translational modification in Streptococcus pyogenes: proteolytic modification (NADase is synthesized as precursor with feeble activity. Activation by removing the carboxyl terminal region during or after secretion into culture medium) [Kimoto 2005]
Variants in Streptococcus pyogenes: DELTA41-140 (166% of wild-type activity, loss of translocation competence) [Ghosh 2006]; DELTA41-190 (221% of wild-type activity, loss of translocation competence) [Ghosh 2006]; DELTA41-240 (3.5% of wild-type activity, loss of translocation competence) [Ghosh 2006]; DELTA41-90 (212% of wild-type activity, less stable than wild-type) [Ghosh 2006]; E391Q (a catalytically nearly inactive mutant, upon transformation, SPN is toxic to Saccharomyces cerevisiae, whereas a glycohydrolase-inactive SPN allows for viability) [Ghosh 2010]; D330G (mutation of the inactive enzyme variant SPNH5 causes only a slight increase in activity, but the mutation in SPNJ4 causes an increase in activity) [Chandrasekaran 2013]; K289R (swap at residue 289 of SPNH5 does not increase activity of the inactive enzyme variant but reduces actiivty of variant SPNJ4) [Chandrasekaran 2013]; K289R/D330G (the mutation increases SPNH5 activity to the level of about 30% activity of active enzyme variant SPNJ4, but reduces activity of variant SPNJ4) [Chandrasekaran 2013]; L199I/Q253H/L280V (swaps of the 3 N-terminal residues of the enzymatic domain of variant SPNJ4 do not affect activity) [Chandrasekaran 2013]; R289K/G330D/I374V (the mutations introduced into enzyme variant SPNJ4 result in an inactivation of the enzyme) [Chandrasekaran 2013]; R289K/I374V (swaps of the the 7th and 9th polymorphic residues of variant SPNJ4 result in less activation compared to mutation D330G alone) [Chandrasekaran 2013]; G330D (mutant strain 188NADase(G330D), a derivative of 188 in which the chromosomal nga locus harbors a point mutation coding for amino acid substitution G330D in NADase. This mutation causes an enzymatically inactive NADase, associated with inactive enzyme in clinical isolates of Streptococcus pyogenes and in a deliberately constructed mutant) [O'Seaghdha 2013]
Subunits in Streptococcus pyogenes: enzyme contains an amino-terminal domain that is not required for enzymatic activity, but involved in its translocation [Ghosh 2006]; x * 48600, recombinant C-terminally HA-tagged and His6-tagged enzyme variant SPNJ4 from Escherichia coli strain TOP10, SDS-PAGE [Chandrasekaran 2013]; the enzyme has multiple domains, including an N-terminal domain required for translocation and a C-terminal enzymatic domain [Chandrasekaran 2013]
Molecular weight in Streptococcus pyogenes: 55000 Da [Price 1989]; 55000 Da (gel filtration) [Grushoff 1975]; 48600 Da (x * 48600, recombinant C-terminally HA-tagged and His6-tagged enzyme variant SPNJ4 from Escherichia coli strain TOP10, SDS-PAGE) [Chandrasekaran 2013]
pH optimum in Streptococcus pyogenes: 7.3 [Price 1989, Grushoff 1975]; 7.4 (assay at) [Ghosh 2010, Chandrasekaran 2013]
pH range in Streptococcus pyogenes: 6.5-8 [Grushoff 1975]
Temperature optimum in Streptococcus pyogenes: 30 °C (s-form) [Zahradnik 1980]; 40 °C (r-form) [Zahradnik 1980]; 40 °C [Grushoff 1975]; 37 °C (assay at) [Ghosh 2010, Chandrasekaran 2013]
Temperature range in Streptococcus pyogenes: 35-45 °C [Grushoff 1975]
Crystal structure in Streptococcus pyogenes: C-terminal glycohydrolase domain of SPN (residues 191-451) in complex with IFS, vapor diffusion method, using 20%-25% (w/v) PEG 8K and 100 mM Tris-HCl (pH 8.0), at 22°C [Smith 2011]
Cloning in Streptococcus pyogenes: genotyping, SPN has a different pattern of polymorphisms than Streptococcus pyogenes housekeeping genes. The ratio of nonsynonymous to synonymous nucleotide polymorphisms reveals different patterns of evolution for NADase-active and NADase-inactive strains. SPN amino acid sequence remains preserved despite loss of NADase activity, overview [Riddle 2010]; recombinant expression of His-tagged wild-type and E391Q mutant SPN in Escherichia coli as stable and soluble monomer in the periplasmic space [Ghosh 2010]; the C-terminal glycohydrolase domain of SPN (residues 191-451) in complex with IFS is expressed in Escherichia coli strain DL41 [Smith 2011]; cloning of inactive enzyme variant SPNH5 from strain HSC5 and of active variant SPNJ4, expression of C-terminally HA-tagged and His6-tagged variant SPNJ4 in Escherichia coli strain TOP10 [Chandrasekaran 2013]
Purification in Streptococcus pyogenes: recombinant His-tagged wild-type and E391Q mutant SPN from Escherichia coli [Ghosh 2010]; Talon metal affinity column chromatography, Q-Sepharose column chromatography, and S-200 gel filtration [Smith 2011]; recombinant C-terminally HA-tagged and His6-tagged enzyme variant SPNJ4 from Escherichia coli strain TOP10 [Chandrasekaran 2013]
Names used in Streptococcus pyogenes: NADase [Kimoto 2005, Bricker 2005, O'Seaghdha 2013]; NAD glycohydrolase [Minami 2010]; Nga [Minami 2010]; NAD+ glycohydrolase [Riddle 2010, Chandrasekaran 2013]; SPN [Riddle 2010, Ghosh 2010, Smith 2011, Chandrasekaran 2013, Chandrasekaran 2015]; beta-NAD+ glycohydrolase [Ghosh 2010, Smith 2011]; (Streptococcus pyogenes NAD+ glycohydrolase) [Chandrasekaran 2013]; co-toxin NADase [O'Seaghdha 2013]; NAD-glycohydrolase [O'Seaghdha 2013]

Protein in Deinagkistrodon acutus: studied in [Huang 1988, Wu 2002, Zhang 2009, Zhang 2010, Xu 2010]
Natural substrates and products in Deinagkistrodon acutus: NAD+ + H2O -> ADPribose + nicotinamide [Huang 1988]; multifunctional AA-NADase is not only able to cleave the CeN glycosyl bond of NAD to produce ADPR and nicotinamide, but also able to cleave the phosphoanhydride linkages of ATP, ADP and AMP-PNP to yield AMP, overview [Zhang 2009]; NAD+ + H2O -> ADP-ribose + nicotinamide [Zhang 2009, Zhang 2010, Xu 2010]
Substrates and products in Deinagkistrodon acutus: beta-nicotine guanine dinucleotide + H2O -> ? [Huang 1988]; NADP+ + H2O -> phospho-ADPribose + nicotinamide [Huang 1988]; beta-NAD+ + H2O -> ADP-ribose + nicotinamide [Wu 2002]; ATP and ADP are also hydrolyzed by AA-NADase to form ADP and AMP, respectively, theAA-NADase-catalyzed cleavage reaction of NAD is markedly inhibited in the presence of ATP and ADP, overview [Zhang 2009]; nicotinamide guanine dinucleotide + H2O -> 3',5'-cyclic GDP-ribose + GDP-ribose [Zhang 2009]; the multifunctional AA-NADase also shows ADPase activity [Zhang 2010, Xu 2010]; NAD+ + H2O -> ADP-ribose + nicotinamide + H+ [Xu 2010]
Metals and ions in Deinagkistrodon acutus: Cu2+ [Huang 1988]; Cu2+ (among all identified NADases, only AA-NADase contains Cu2+ and has six disulfide-bond linkages between two peptide chains. The binding of Cu2þ ions to AA-NADase is reversible, overview) [Zhang 2009]; Cu2+ (among all identified NADases, only AA-NADase contains Cu2+ and has six disulfide-bond linkages between two peptide chains) [Zhang 2010]; Zn2+ (apo-AA-NADase can recover its NADase and ADPase activities in the presence of 1 mM Zn2+, which is inhibited by tris(2-carboxyethyl)phosphine) [Zhang 2010]; Co2+ (AA-NADase has one strong and two weak Co2+ binding sites) [Xu 2010]; Co2+ (the enzyme has one strong and two weak Co2+ binding sites) [Xu 2010]; Cu2+ (although Cu2+ ions are important for catalyzing the hydrolysis of NAD, they are also able to inhibit its NADase activity in a concentration-dependent manner, Cu2+ ions in low-affinity binding sites inhibit its NADase activity. AA-NADase has two classes of Cu2+ binding sites, one activator site with high affinity and approximately six inhibitor sites with low affinity. Cu2+ ions function as a switch for its NADase activity.) [Xu 2010]; Cu2+ (the enzyme contains Cu2+ ions that are essential for its multicatalytic activity. The enzyme has two classes of Cu2+ binding sites, one activator site with high affinity and approximately six inhibitor sites with low affinity. Both NADase and ADPase activities of the enzyme do not have an absolute requirement for Cu2+ and may be replaced by Zn2+ > Mn2+ > Cu2+/Co2+ > Ni2+) [Xu 2010]; Mn2+ (AA-NADase has one Mn2+ binding site) [Xu 2010]; Mn2+ (the enzyme has one Mn2+ binding site) [Xu 2010]; no absolute requirement for metal ions, metal ion binding affinities in descending order: Cu2+ , Ni2+, Mn2+, Co2+, and Zn2+. Enzyme-metal ion interaction analysis by equilibrium dialysis, isothermal titration calorimetry, fluorescence, circular dichroism, dynamic light scattering and HPLC, overview [Xu 2010]; Ni2+ (AA-NADase has two strong and six weak Ni2+ binding sites) [Xu 2010]; Ni2+ (the enzyme has two strong and six weak Ni2+ binding sites) [Xu 2010]; Zn2+ (AA-NADase has one Zn2+ binding site) [Xu 2010]; Zn2+ (the enzyme has one Zn2+ binding site) [Xu 2010]
Inhibitors (-) in Deinagkistrodon acutus: EDTA [Huang 1988]; ADP (competitive) [Zhang 2009]; ATP (competitive) [Zhang 2009]; dithiothreitol (inhibits both NADase and ADPase activities through the reduction of Cu(II) to Cu(I) and the cleavage of disulfide-bonds in AA-NADase) [Zhang 2010]; DTT [Zhang 2010]; glutathione (inhibits both NADase and ADPase activities through the reduction of Cu(II) to Cu(I) and the cleavage of disulfide-bonds in AA-NADase) [Zhang 2010]; L-ascorbate (inhibits AA-NADase on both NADase and ADPase activities through the reduction of Cu(II) in AA-NADase to Cu(I)) [Zhang 2010]; tris(2-carboxyethyl)phosphine (TCEP, inhibits both NADase and ADPase activities through the reduction of Cu(II) to Cu(I) and the cleavage of disulfide-bonds in AA-NADase) [Zhang 2010]; Cu2+ (the enzyme has two classes of Cu2+ binding sites, one activator site with high affinity and approximately six inhibitor sites with low affinity) [Xu 2010]; EDTA (irreversible inhibition) [Xu 2010]
Ki in Deinagkistrodon acutus: inhibition kinetics, overview [Zhang 2010]
IC50 in Deinagkistrodon acutus: 0.42 mM for tris(2-carboxyethyl)phosphine (pH 7.4, 37°C, inhibition of the NADase activity) [Zhang 2010]; 1.79 mM for L-ascorbate (pH 7.4, 37°C, inhibition of the NADase activity) [Zhang 2010]; 2.48 mM for DTT (pH 7.4, 37°C, inhibition of the NADase activity) [Zhang 2010]; 6.11 mM for glutathione (pH 7.4, 37°C, inhibition of the NADase activity) [Zhang 2010]
KM in Deinagkistrodon acutus: 0.13 mM for NADP+ [Huang 1988]; 0.16 mM for beta-nicotinamide guanine dinucleotide [Huang 1988]; 0.5 mM for NAD+ [Huang 1988]; kinetics, overview [Zhang 2009]; 0.26 mM for NAD+ (pH 7.4, 37°C) [Zhang 2009]; kinetics and thermodynamics in presence of different metal ions, overview [Xu 2010]
kcat in Deinagkistrodon acutus: 22.3 s-1 for NAD+ (pH 7.4, 37°C) [Zhang 2009]
kcat/KM in Deinagkistrodon acutus: 0.86 mM-1 s-1 for NAD+ (pH 7.4, 37°C) [Zhang 2009]
Specific activity in Deinagkistrodon acutus: 10.9 µmol/min/mg [Huang 1988]; 12.8 µmol/min/mg (purified enzyme) [Wu 2002]; activities of hydrolysis of NAD, ATP, ADP, and and AMP-PNP, overview [Zhang 2009]
Localisation in Deinagkistrodon acutus: extracellular (venom) [Zhang 2009, Zhang 2010, Xu 2010]
Source tissue in Deinagkistrodon acutus: venom [Huang 1988, Zhang 2009, Zhang 2010, Xu 2010]; venom (lyophilized, powder) [Wu 2002]
Post-translational modification in Deinagkistrodon acutus: glycoprotein (33% carbohydrate) [Huang 1988]
Subunits in Deinagkistrodon acutus: dimer (2 * 50000, alpha2, SDS-PAGE) [Huang 1988]; dimer (2 * 50000, reducing SDS-PAGE) [Wu 2002]; dimer (2 x * 50000, SDS-PAGE) [Zhang 2009]; among all identified NADases, only AA-NADase contains Cu2+ and has six disulfide-bond linkages between two peptide chains, and it has 15 free cysteine residues [Zhang 2009, Zhang 2010]
Molecular weight in Deinagkistrodon acutus: 50000 Da (2 * 50000, alpha2, SDS-PAGE) [Huang 1988]; 98000 Da (gel filtration) [Huang 1988]; 50000 Da (2 * 50000, reducing SDS-PAGE) [Wu 2002]; 100000 Da (gel filtration, non-reducing SDS-PAGE) [Wu 2002]; 50000 Da (2 x * 50000, SDS-PAGE) [Zhang 2009]; 100000 Da (about) [Zhang 2009]
pH optimum in Deinagkistrodon acutus: 7.5-8 [Huang 1988]; 7.3 (assay at) [Wu 2002]; 7.4 (assay at) [Zhang 2009, Zhang 2010, Xu 2010]
pH range in Deinagkistrodon acutus: 2.8-9.2 [Huang 1988]
Temperature optimum in Deinagkistrodon acutus: 40 °C [Huang 1988]; 37 °C (assay at) [Wu 2002, Zhang 2009, Zhang 2010, Xu 2010]
pH stability in Deinagkistrodon acutus: 8.5 (apruptly dropping of activity above) [Huang 1988]
Thermal stability in Deinagkistrodon acutus: 75 °C (30 min, half of activity lost) [Huang 1988]; 80 °C (1-2 min, complete inactivation) [Huang 1988]
Purification in Deinagkistrodon acutus: 15.6fold to homogeneity, rapid 3-step chromatographic procedure [Wu 2002]; native enzyme from venom [Zhang 2009]; native enzyme [Zhang 2010]
Names used in Deinagkistrodon acutus: NAD glycohydrolase [Wu 2002, Zhang 2009]; NADase [Wu 2002, Zhang 2009, Zhang 2010]; AA-NADase [Zhang 2009, Zhang 2010, Xu 2010]; NAD-glycohydrolase [Zhang 2010, Xu 2010]; NADase (multicatalytic enzyme with both NADase and AT(D)Pase activities) [Xu 2010]

Protein in Schistosoma mansoni: studied in [Kuhn 2010]; Q32TF5 [Kuhn 2013]
Natural substrates and products in Schistosoma mansoni: NAD+ + H2O -> ADP-D-ribose + nicotinamide [Kuhn 2013]
Substrates and products in Schistosoma mansoni: 1,N6-etheno NAD+ + H2O -> epsilon-ADP-ribose + nicotinamide + H+ [Kuhn 2010]
Inhibitors (-) in Schistosoma mansoni: cyanidin [Kuhn 2010]; delphinidin [Kuhn 2010]; diosmetinidin [Kuhn 2010]; fisetinidin [Kuhn 2010]; kuromanin [Kuhn 2010]; luteolin [Kuhn 2010]; luteolinidin [Kuhn 2010]; malvidin [Kuhn 2010]; not inhibited by rac-catechin, piceatannol, trans-resveratrol, praziquantel, cucurmin, chloroquine, mefloquine, Cibacron Blue 3GA, PJ-34, and 1,8-naphthalimide [Kuhn 2010]; myricetin [Kuhn 2010]; pelargonidin [Kuhn 2010]; peonidin [Kuhn 2010]; petunidin [Kuhn 2010]; quercetagetin [Kuhn 2010]; quercetagetinidin [Kuhn 2010]; quercetin [Kuhn 2010]; rac-taxifolin [Kuhn 2010]; robinetin [Kuhn 2010]; cyanidin (complete inhibition of the wild-type enzyme at 0.1 mM) [Kuhn 2013]
IC50 in Schistosoma mansoni: 0.0013 mM for quercetagetin (at 37°C in 10 mM potassium phosphate buffer, pH 7.4, containing 0.05% (w/v) emulphogen) [Kuhn 2010]; 0.0023 mM for cyanidin (at 37°C in 10 mM potassium phosphate buffer, pH 7.4, containing 0.05% (w/v) emulphogen) [Kuhn 2010]; 0.0039 mM for quercetin (at 37°C in 10 mM potassium phosphate buffer, pH 7.4, containing 0.05% (w/v) emulphogen) [Kuhn 2010]; 0.0044 mM for pelargonidin (at 37°C in 10 mM potassium phosphate buffer, pH 7.4, containing 0.05% (w/v) emulphogen) [Kuhn 2010]; 0.0056 mM for peonidin (at 37°C in 10 mM potassium phosphate buffer, pH 7.4, containing 0.05% (w/v) emulphogen) [Kuhn 2010]; 0.0058 mM for robinetin (at 37°C in 10 mM potassium phosphate buffer, pH 7.4, containing 0.05% (w/v) emulphogen) [Kuhn 2010]; 0.0059 mM for luteolinidin (at 37°C in 10 mM potassium phosphate buffer, pH 7.4, containing 0.05% (w/v) emulphogen) [Kuhn 2010]; 0.006 mM for delphinidin (at 37°C in 10 mM potassium phosphate buffer, pH 7.4, containing 0.05% (w/v) emulphogen) [Kuhn 2010]; 0.0061 mM for quercetagetinidin (at 37°C in 10 mM potassium phosphate buffer, pH 7.4, containing 0.05% (w/v) emulphogen) [Kuhn 2010]; 0.0064 mM for fisetinidin (at 37°C in 10 mM potassium phosphate buffer, pH 7.4, containing 0.05% (w/v) emulphogen) [Kuhn 2010]; 0.008 mM for malvidin (at 37°C in 10 mM potassium phosphate buffer, pH 7.4, containing 0.05% (w/v) emulphogen) [Kuhn 2010]; 0.0082 mM for kuromanin (at 37°C in 10 mM potassium phosphate buffer, pH 7.4, containing 0.05% (w/v) emulphogen) [Kuhn 2010]; 0.0084 mM for luteolin (at 37°C in 10 mM potassium phosphate buffer, pH 7.4, containing 0.05% (w/v) emulphogen) [Kuhn 2010]; 0.0099 mM for diosmetinidin (at 37°C in 10 mM potassium phosphate buffer, pH 7.4, containing 0.05% (w/v) emulphogen) [Kuhn 2010]; 0.0195 mM for rac-taxifolin (at 37°C in 10 mM potassium phosphate buffer, pH 7.4, containing 0.05% (w/v) emulphogen) [Kuhn 2010]; 0.022 mM for myricetin (at 37°C in 10 mM potassium phosphate buffer, pH 7.4, containing 0.05% (w/v) emulphogen) [Kuhn 2010]; 0.0378 mM for petunidin (at 37°C in 10 mM potassium phosphate buffer, pH 7.4, containing 0.05% (w/v) emulphogen) [Kuhn 2010]
KM in Schistosoma mansoni: steady-state kinetics [Kuhn 2013]
Function in Schistosoma mansoni: evolution (the enzyme shows significant structural and functional analogy to the members of the CD38/ADP-ribosyl cyclase family but a lack of ADP-ribosyl cyclase activity that might be ascribed to subtle changes in its active site. In sharp contrast with mammalian CD38, the signature Glu124 is as critical as Glu202 for catalysis by the parasite enzyme. Sequence comparisons) [Kuhn 2013]; three dimensional homology modeling of the enzyme, very important role of Glu202 and of the hydrophobic domains overwhelmingly in the efficiency of the nicotinamide-ribosyl bond cleavage step. The nicotinamide-ribosyl bond is cleaved upon the first step of catalysis and is surrounded by three hydrophobic side chains Leu123, Tyr172 and Phe102 [Kuhn 2013]
Source tissue in Schistosoma mansoni: integument [Kuhn 2010]
Variants in Schistosoma mansoni: D133A (site-directed mutagenesis) [Kuhn 2013]; E124A (site-directed mutagenesis, the mutant is not inhibited by cyanidin in contrast to the wild-type enzyme) [Kuhn 2013]; E202A (site-directed mutagenesis, the mutant is much less inhibited by cyanidin compared to the wild-type enzyme) [Kuhn 2013]; H103A (site-directed mutagenesis, the mutant is less inhibited by cyanidin compared to the wild-type enzyme) [Kuhn 2013]; H103F (site-directed mutagenesis) [Kuhn 2013]; S169A (site-directed mutagenesis) [Kuhn 2013]; W165A (site-directed mutagenesis, the mutant is inhibited by cyanidin like the wild-type enzyme) [Kuhn 2013]; W165F (site-directed mutagenesis) [Kuhn 2013]
pH optimum in Schistosoma mansoni: 5.5 (assay at) [Kuhn 2013]
Temperature optimum in Schistosoma mansoni: 37 °C (assay at) [Kuhn 2013]
Cloning in Schistosoma mansoni: expressed in Pichia pastoris [Kuhn 2010]; recombinant expression of His-tagged wild-type and mutant enzymes in Pichia apstoris and secretion to the culture medium [Kuhn 2013]
Purification in Schistosoma mansoni: Blue Sepharose column chromatography, gel filtration [Kuhn 2010]; recombinant His-tagged wild-type and mutant enzymes from Pichia apstoris culture supernatant by nickel affinity chromatography [Kuhn 2013]
Names used in Schistosoma mansoni: NACE [Kuhn 2010]; NAD+ catabolizing enzyme [Kuhn 2010, Kuhn 2013]; NAD+glycohydrolase [Kuhn 2010]; SmNACE [Kuhn 2013]

Protein in Rattus norvegicus: studied in [Okayama 1986, Price 1989, Diaugustine 1978, Fukushima 1976, Ueda 1975, Nakazawa 1968, Moser 1983]; 6-weeks-old BBDR rats [Bortell 2001]
Natural substrates and products in Rattus norvegicus: NAD+ + H2O -> ADPribose + nicotinamide [Okayama 1986, Price 1989, Diaugustine 1978, Fukushima 1976, Ueda 1975, Nakazawa 1968, Moser 1983]; enzyme is involved in regulation of mitogen-stimulated T-cell proliferation by inhibition via NAD+ and ADP-ribose, not nicotinamide [Bortell 2001]; NAD+ + H2O -> ADP-ribose + nicotinamide [Bortell 2001]
Substrates and products in Rattus norvegicus: 3-acetylpyridine adenine dinucleotide + H2O -> ? [Okayama 1986, Price 1989]; NADP+ + H2O -> phospho-ADPribose + nicotinamide [Okayama 1986, Price 1989, Nakazawa 1968]; NMN + H2O -> phosphoribose + nicotinamide [Okayama 1986, Price 1989]; thioNAD+ + H2O -> ? [Okayama 1986, Price 1989]
Inhibitors (-) in Rattus norvegicus: Alpha-NAD+ (5 mM, 70% inhibition) [Okayama 1986]; deamino-NAD+ (5 mM, almost complete inhibition) [Okayama 1986]; NADP+ (5 mM, almost complete inhibition) [Okayama 1986]; nicotinamide (50 mM, 33% inhibition) [Okayama 1986]; NMN (5 mM, 70% inhibition) [Okayama 1986]; thioNAD+ (5 mM, almost complete inhibition) [Okayama 1986]; nicotinamide [Price 1989, Nakazawa 1968, Moser 1983]; 3-acetylpyridine [Nakazawa 1968]; thioNAD+ [Nakazawa 1968]; ATP [Moser 1983]; phosphatidylinositol-specific phospholipase C removes the GPI-anchored enzyme from the T-cell surface, not the non-GPI-anchored activity like with ART2- T-cells [Bortell 2001]
KM in Rattus norvegicus: 0.03 mM for NAD+ (chromatin) [Okayama 1986]; 0.06 mM for NAD+ (nuclear envelope) [Okayama 1986]; 0.2 mM for NAD+ (microsomal) [Price 1989]; 0.22 mM for NAD+ (plasma membrane) [Price 1989]; 0.5 mM for NAD+ [Price 1989, Moser 1983]; 0.03 mM for NAD+ [Ueda 1975]
Specific activity in Rattus norvegicus: 511 µmol/min/mg (liver plasma membrane) [Price 1989, Diaugustine 1978]; 1316 µmol/min/mg (liver, microsomal) [Price 1989, Diaugustine 1978]; 47 µmol/min/mg [Moser 1983]
Localisation in Rattus norvegicus: microsome [Okayama 1986, Price 1989, Nakazawa 1968]; nucleus (chromatin and nuclear envelope) [Okayama 1986]; plasma membrane [Price 1989]; nucleus [Fukushima 1976, Nakazawa 1968]; mitochondrion [Moser 1983]; membrane (cell surface protein) [Bortell 2001]
Source tissue in Rattus norvegicus: liver [Okayama 1986, Price 1989]; T-cell (enzyme is partially GPI-anchored, T-cell lacking ADP-ribosyltransferase activity) [Bortell 2001]
Post-translational modification in Rattus norvegicus: glycoprotein [Diaugustine 1978]
Molecular weight in Rattus norvegicus: 83000 Da (gel filtration and sucrose density gradient sedimentation) [Price 1989, Diaugustine 1978]
pH optimum in Rattus norvegicus: 6.5 (nuclear envelope) [Okayama 1986]; 6.5-7 (chromatin) [Okayama 1986]; 6.4 (microsomal) [Price 1989]; 6.8 (nucleus) [Price 1989]; 6.7 (plasma membrane) [Diaugustine 1978]; 8 (microsomal) [Diaugustine 1978]; 6.5-7 [Ueda 1975]; 6.4 [Nakazawa 1968]; 7.6-8 (chromatin NADase) [Nakazawa 1968]; 7 (assay at) [Bortell 2001]
Temperature optimum in Rattus norvegicus: 30 °C (assay at) [Bortell 2001]
pH stability in Rattus norvegicus: 4.5 (5 min, 60°C, retains of 55% of activity) [Okayama 1986]
Storage in Rattus norvegicus: -20°C, at least one month [Diaugustine 1978]
Organic solvents in Rattus norvegicus: dithiothreitol (1 mM, slight inactivation) [Okayama 1986]
Names used in Rattus norvegicus: NAD glycohydrolase [Bortell 2001]; NADase [Bortell 2001]

References:
[Okayama 1986] Okayama, H.; Ueda, K.; Hayaishi, O. NAD glycohydrolases from rat liver nuclei (1986), Methods Enzymol., 66, 151-154.
[Huang 1988] Huang, W.Z.; Wang, C.; Luo, L.Q.; Lu, Z.X. Properties of NAD-glycohydrolase purified from five-pace snake (Agkistrodon acutus) venom (1988), Toxicon, 26, 535-542.
[Price 1989] Price, S.R.; Pekala, P.H. Pyridine nucleotide-linked glycohydrolases (1989), Coenzymes and cofactors, Glutathione, Chem. Biochem. Med. Aspects Pt. A (Dolphin D, Poulson R, Avromonic O, eds. ) John Wiley & Sons, New York, 2, 514-548.
[Zahradnik 1980] Zahradnik, F.J. Streptococcal extracellular NAD+ nucleosidase. Characterization of changes occuring during purification (1980), Folia Microbiol. (Praha), 25, 40-49.
[Diaugustine 1978] Diaugustine, R.P.; Abe, T.; Voytek, P. Purification and comparative properties of the glycoprotein nicotinamide adenine dinucleotide glycohydrolase from rat liver microsomal and plasma membranes (1978), Biochim. Biophys. Acta, 526, 518-530.
[Fukushima 1976] Fukushima, M.; Okayama, H.; Takahashi, Y.; Hayaishi, O. Characterization of the NAD glycohydrolase associated with the rat liver nuclear envelope (1976), J. Biochem., 80, 167-176.
[Ueda 1975] Ueda, K.; Fukushima, M.; Okayama, H.; Hayaishi, O. Nicotinamide adenine dinucleotide glycohydrolase from rat liver nuclei (1975), J. Biol. Chem., 250, 7541-7546.
[Grushoff 1975] Grushoff, P.S.; Shany, S.; Bernheimer, A.W. Purification and properties of Streptococcal nicotinamide adenin dinucleotide glycohydrolase (1975), J. Bacteriol., 122, 599-605.
[Nakazawa 1968] Nakazawa, K.; Ueda, K.; Honjo, T.; Yoshihara, K.; Nishizuka, Y.; Hayaishi, O. Nicotinamide adenine dinucleotide glycohydrolases and poly adenosine diphosphate ribose synthesis in rat liver (1968), Biochem. Biophys. Res. Commun., 32, 143-194.
[Moser 1983] Moser, B.; Winterhalter, K.H.; Richter, C. Purification and properties of a mitochondrial NAD+ glycohydrolase (1983), Arch. Biochem. Biophys., 224, 358-364.
[Bortell 2001] Bortell, R.; Moss, J.; McKenna, R.C.; Rigby, M.R.; Niedzwiecki, D.; Stevens, L.A.; Patton, W.A.; Mordes, J.P.; Greiner, D.L.; Rossini, A.A. Nicotinamide adenine dinucleotide (NAD) and its metabolites inhibit T lymphocyte proliferation: role of cell surface NAD glycohydrolase and pyrophosphatase activities (2001), J. Immunol., 167, 2049-2059.
[Wu 2002] Wu, S.D.; Liu, Y.; Xu, X.; Zhu, Z. Purification of NAD glycohydrolase from Agkistrodon acutus venom (2002), Protein Expr. Purif., 25, 319-322.
[Kimoto 2005] Kimoto, H.; Fujii, Y.; Yokota, Y.; Taketo, A. Molecular characterization of NADase-streptolysin O operon of hemolytic streptococci (2005), Biochim. Biophys. Acta, 1681, 134-149.
[Bricker 2005] Bricker, A.L.; Carey, V.J.; Wessels, M.R. Role of NADase in virulence in experimental invasive group A streptococcal infection (2005), Infect. Immun., 73, 6562-6566.
[Michos 2006] Michos, A.; Gryllos, I.; Hakansson, A.; Srivastava, A.; Kokkotou, E.; Wessels, M.R. Enhancement of streptolysin O activity and intrinsic cytotoxic effects of the group A streptococcal toxin, NAD-glycohydrolase (2006), J. Biol. Chem., 281, 8216-8223.
[Ghosh 2006] Ghosh, J.; Caparon, M.G. Specificity of Streptococcus pyogenes NAD(+) glycohydrolase in cytolysin-mediated translocation (2006), Mol. Microbiol., 62, 1203-1214.
[Minami 2010] Minami, M.; Kamimura, T.; Isaka, M.; Tatsuno, I.; Ohta, M.; Hasegawa, T. Clindamycin-induced CovS-mediated regulation of the production of virulent exoproteins streptolysin O, NAD glycohydrolase, and streptokinase in Streptococcus pyogenes (2010), Antimicrob. Agents Chemother., 54, 98-102.
[Zhang 2009] Zhang, L.; Xu, X.; Luo, Z.; Shen, D.; Wu, H. Identification of an unusual AT(D)Pase-like activity in multifunctional NAD glycohydrolase from the venom of Agkistrodon acutus (2009), Biochimie, 91, 240-251.
[Zhang 2010] Zhang, L.Y.; Xu, X.L.; Luo, Z.F.; Wu, H.; Shen, D.K.; Peng, L.L.; Liu, Y.Z. Small-molecule reductants inhibit multicatalytic activity of AA-NADase from Agkistrodon acutus venom by reducing the disulfide-bonds and Cu(II) of enzyme (2010), Biopolymers, 93, 141-149.
[Riddle 2010] Riddle, D.J.; Bessen, D.E.; Caparon, M.G. Variation in Streptococcus pyogenes NAD+ glycohydrolase is associated with tissue tropism (2010), J. Bacteriol., 192, 3735-3746.
[Ghosh 2010] Ghosh, J.; Anderson, P.J.; Chandrasekaran, S.; Caparon, M.G. Characterization of Streptococcus pyogenes beta-NAD+ glycohydrolase: re-evaluation of enzymatic properties associated with pathogenesis (2010), J. Biol. Chem., 285, 5683-5694.
[Xu 2010] Xu, X.; Zhang, L.; Luo, Z.; Shen, D.; Wu, H.; Peng, L.; Song, J.; Zhang, Y. Metal ions binding to NAD-glycohydrolase from the venom of Agkistrodon acutus: Regulation of multicatalytic activity (2010), Metallomics, 2, 480-489.
[Kuhn 2010] Kuhn, I.; Kellenberger, E.; Said-Hassane, F.; Villa, P.; Rognan, D.; Lobstein, A.; Haiech, J.; Hibert, M.; Schuber, F.; Muller-Steffner, H. Identification by high-throughput screening of inhibitors of Schistosoma mansoni NAD(+) catabolizing enzyme (2010), Bioorg. Med. Chem., 18, 7900-7910.
[Smith 2011] Smith, C.L.; Ghosh, J.; Elam, J.S.; Pinkner, J.S.; Hultgren, S.J.; Caparon, M.G.; Ellenberger, T. Structural basis of Streptococcus pyogenes immunity to its NAD+ glycohydrolase toxin (2011), Structure, 19, 192-202.
[Kuhn 2013] Kuhn, I.; Kellenberger, E.; Schuber, F.; Muller-Steffner, H. Schistosoma mansoni NAD+ catabolizing enzyme: identification of key residues in catalysis (2013), Biochim. Biophys. Acta, 1834, 2520-2527.
[Chandrasekaran 2013] Chandrasekaran, S.; Ghosh, J.; Port, G.C.; Koh, E.I.; Caparon, M.G. Analysis of polymorphic residues reveals distinct enzymatic and cytotoxic activities of the Streptococcus pyogenes NAD+ glycohydrolase (2013), J. Biol. Chem., 288, 20064-20075.
[O'Seaghdha 2013] O'Seaghdha, M.; Wessels, M.R. Streptolysin O and its co-toxin NAD-glycohydrolase protect group A Streptococcus from xenophagic killing (2013), PLoS Pathog., 9, e1003394.
[Chandrasekaran 2015] Chandrasekaran, S.; Caparon, M.G. The Streptococcus pyogenes NAD(+) glycohydrolase modulates epithelial cell PARylation and HMGB1 release (2015), Cell. Microbiol., 17, 1376-1390 .
[Chandrasekaran 2016] Chandrasekaran, S.; Caparon, M. The NADase-negative variant of the Streptococcus pyogenes toxin NAD+ glycohydrolase induces JNK1-mediated programmed cellular necrosis (2016), mBio, 7, e02215 .